Possible Homo sapiens genes, matched automatically to the figure's text: MTOR, EGF, EGFR, CBL, GPS2
Possible Mus musculus genes, matched automatically to the figure's text: Mtor, Egf, Egfr, Cbl, Gps2

Caption: Proposed model illustrating how G protein pathway suppressor 2 (GPS2) suppresses gastric cancer by destabilizing epidermal growth factor receptor (EGFR). GPS2 promotes Casitas B‐lineage lymphoma (Cbl)‐dependent EGFR ubiquitylation, and then non‐clathrin‐mediated internalization, followed by endosome delivery to lysosomal degradation. The AKT/mTOR signal downstream of EGFR is inhibited in this process, which in turn activates autophagy, and inhibits cell proliferation and invasion. EGF, epidermal growth factor
Paper: G protein pathway suppressor 2 suppresses gastric cancer by destabilizing epidermal growth factor receptor. Yuan Si, et al. Cancer Sci. 2021 Dec;112(12):4867-4882. PMC8645722, F8
Pathway figure: G protein pathway suppressor 2 suppresses gastric cancer by destabilizing epidermal growth factor receptor
